alpha-D-Galactose (cpd00724) in ModelSEED biochemistry

formula C6H12O6, charge 0, mass 180.0; SMILES OC[C@H]1O[C@H](O)[C@H](O)[C@@H](O)[C@H]1O; InChIKey WQZGKKKJIJFFOK-PHYPRBDBSA-N

Synonyms: 6-(hydroxymethyl)tetrahydropyran-2,3,4,5-tetraol; ALPHA D-GALACTOSE; Gal-alpha; WURCS=2.0/1,1,0/[a2112h-1a_1-5]/1/; alpha-D-Gal; alpha-D-galactopyranose; alpha-galactose

KEGG C00984; MetaCyc ALPHA-D-GALACTOSE; ChEBI 28061

Formed in:
- H2O => alpha-D-Galactose (rxn07000, EC 3.2.1.22, 3.2.1.23)
- H2O + Melibiose <=> beta-D-Glucose + alpha-D-Galactose (rxn15138, EC 3.2.1.22)
- H2O + Melibiose <=> alpha-D-Galactose + alpha-D-Glucose (rxn15139, EC 3.2.1.22)
- H2O + Melitose <=> Sucrose + alpha-D-Galactose (rxn15141, EC 3.2.1.-, 3.2.1.22)
- H2O + Galactosylglycerol <=> Glycerol + alpha-D-Galactose (rxn15143, EC 3.2.1.22)
- H2O + Galactinol <=> L-Inositol + alpha-D-Galactose (rxn15153, EC 3.2.1.22)
- H2O + Epimelibiose <=> alpha-D-Galactose + alpha-D-Mannose (rxn15179, EC 3.2.1.22)
- H2O + Melibiitol <=> Sorbitol + alpha-D-Galactose (rxn15380, EC 3.2.1.22)
- H2O + LacCer <=> alpha-D-Galactose + Glucocerebroside (rxn15402, EC 3.2.1.23)
- H2O + Cerebroside <=> Ceramide + alpha-D-Galactose (rxn15414, EC 3.2.1.46)
- H2O + Trihexosylceramide <=> alpha-D-Galactose + LacCer (rxn15416, EC 3.2.1.22)
- H2O + Stachyose <=> Melitose + alpha-D-Galactose (rxn15418, EC 3.2.1.22)
- H2O + Digalactosylceramide <=> alpha-D-Galactose + Cerebroside (rxn15445, EC 3.2.1.22)
- H2O + 2,3-Di-O-acyl-1-O-(6-O-alpha-D-galactosyl-beta-D-galactosyl)-D- glycerol <=> alpha-D-Galactose + MGDG (rxn15469, EC 3.2.1.22)
- H2O + GM1 <=> alpha-D-Galactose + GM2 (rxn15484, EC 3.2.1.23)
- H2O + CPD-19631 <=> alpha-D-Galactose + GA2 (rxn15514, EC 3.2.1.23)
- H2O + Manninotriose <=> alpha-D-Galactose + Melibiose (rxn15541, EC 3.2.1.22)
- H2O [inside] + ATP [inside] + alpha-D-Galactose [outside] => ADP [inside] + Phosphate [inside] + H+ [inside] + alpha-D-Galactose [inside] (rxn18360, EC 3.6.3.17)
- beta D-Galactose <=> alpha-D-Galactose (rxn19128, EC 5.1.3.3)
- H2O + Alpha-D-Galactosides <=> alpha-D-Galactose + RH (rxn22382, EC 3.2.1.22)
- alpha-D-Galactose [outside] <=> alpha-D-Galactose [inside] (rxn28569)
- H+ [outside] + alpha-D-Galactose [outside] <=> H+ [inside] + alpha-D-Galactose [inside] (rxn29540)
- Galactose <=> alpha-D-Galactose (rxn30604)
- H2O + Globotriaosylceramide <=> alpha-D-Galactose + LacCer (rxn31483)
- Galactose <=> alpha-D-Galactose (rxn40368)
- H2O + Alpha-D-Galactosides <=> alpha-D-Galactose + Non-Galactosylated-Galactose-Acceptors (rxn40716, EC 3.2.1.22)
- H2O + 6-O-alpha-D-galactopyranosyl-D-gluconic acid <=> GLCN + alpha-D-Galactose (rxn44819)
Consumed in:
- ATP + alpha-D-Galactose <=> ADP + H+ + D-Galactose 1-phosphate (rxn15121, EC 2.7.1.6)
- NADH + H+ + alpha-D-Galactose <=> NAD + Dulcose (rxn15123, EC 1.1.1.21)
- NAD + alpha-D-Galactose <=> NADH + H+ + D-Galactono-1,4-lactone (rxn15125, EC 1.1.1.48)
- NADPH + H+ + alpha-D-Galactose <=> NADP + Dulcose (rxn15127, EC 1.1.1.21)
- NADP + alpha-D-Galactose <=> NADPH + H+ + D-Galactono-1,5-lactone (rxn15129, EC 1.1.1.120)
- NADP + alpha-D-Galactose <=> NADPH + H+ + D-Galactono-1,4-lactone (rxn15131, EC 1.1.1.120)
- H2O + O2 + alpha-D-Galactose => H2O2 + H+ + D-Galactonate (rxn15133, EC 1.1.3.9)
- O2 + alpha-D-Galactose => H2O2 + D-galacto-Hexodialdose (rxn15135, EC 1.1.3.9)
- NADP + alpha-D-Galactose <=> NADPH + H+ + D-Galactonolactone (rxn15655, EC 1.1.1.120)
- NAD + alpha-D-Galactose <=> NADH + H+ + D-Galactono-1,5-lactone (rxn15743, EC 1.1.1.121)
- ATP + alpha-D-Galactose <=> ADP + H+ + D-Hexose 6-phosphate (rxn38879, EC 2.7.1.1)
- H+ [inside] + alpha-D-Galactose [outside] + PTSH-PHOSPHORYLATED [inside] <=> 6-Phospho-D-galactose [inside] + Protein-Histidines [inside] (rxn45446)
- alpha-D-Galactose <=> D-Tagatose (rxn59126)